Sulfaphenazole
organism not stated, Comparative Toxicogenomics Database, MeSH D013426

Sulfaphenazole results in decreased activity of protein:
- CYP2C9 (PMID 10828259)
